EC 3.1.3.33, polynucleotide 5'-phosphatase (SABIO-RK enzyme)
Other names: polynucleotide 5'-phosphohydrolase; 5'-polynucleotidase
Class: Hydrolases > Acting on ester bonds > Phosphoric monoester hydrolases

Reactions measured:
- H2O + 5'-Phosphopolynucleotide <-> Phosphate + Polynucleotide
- ATP + H2O <-> Adenosine + Triphosphate